SIB 1893
Homo sapiens, Comparative Toxicogenomics Database, MeSH C120148

SIB 1893 results in decreased activity of protein:
- CYP1A2, CYP1B1 (PMID 15193955)
